Ascorbic Acid
Gallus gallus, Comparative Toxicogenomics Database, MeSH D001205

Interactions in context:
- Ascorbic Acid promotes the reaction [alliin results in decreased activity of FGF2 protein] (PMID 16351512)
- SLC23A1 protein results in increased transport of Ascorbic Acid (PMID 17258485)

Effects on cell and tissue processes:
- Ascorbic Acid inhibits the reaction [Caffeine results in decreased angiogenesis], in Embryo, Nonmammalian, Chorioallantoic Membrane (PMID 26179615)
- Ascorbic Acid inhibits the reaction [Caffeine results in decreased angiogenesis], in Embryo, Nonmammalian, Chick Embryo (PMID 26179615)
- [Ascorbic Acid co-treated with Iron] results in increased response to oxidative stress, in Retina, Cells, Cultured (PMID 9804146)
- Ascorbic Acid inhibits the reaction [[Ascorbic Acid co-treated with Iron] results in increased response to oxidative stress], in Retina, Cells, Cultured (PMID 9804146)
- flupirtine inhibits the reaction [[Ascorbic Acid co-treated with Iron] results in increased response to oxidative stress], in Retina, Cells, Cultured (PMID 9804146)
- Melatonin inhibits the reaction [[Ascorbic Acid co-treated with Iron] results in increased response to oxidative stress], in Retina, Cells, Cultured (PMID 9804146)
- Ascorbic Acid inhibits the reaction [2,2'-azobis(2-amidinopropane) results in decreased vasculogenesis], in Embryo, Nonmammalian (PMID 28789864)
- Ascorbic Acid inhibits the reaction [Ethanol results in decreased vasculogenesis], in Embryo, Nonmammalian (PMID 28789864)
